Target: SSH2
Organism: Homo sapiens
Identifier: Q76I76
Protein name: Protein phosphatase Slingshot homolog 2

Regulation collected from pathway and interaction resources:
- Signalling regulators without a cited paper, each acts on SSH2: LIMK1 [PhosphoPoint]
- AR (Androgen receptor) regulates transcription of SSH2 [HTRIdb; PMID 20610535]
- E2F4 (Transcription factor E2F4) regulates transcription of SSH2 [HTRIdb; PMID 17531812]
- FOXP3 (Forkhead box protein P3) regulates transcription of SSH2 [HTRIdb; PMID 20554955]
- STAT6 (Signal transducer and activator of transcription 6) regulates transcription of SSH2 [PAZAR; PMID 21828071]
- TAL1 (T-cell acute lymphocytic leukemia protein 1) induces transcription of SSH2 [DoRothEA-A, HTRI, HTRIdb, PAZAR, DoRothEA confidence A; PMID 20028976]

Intercellular roles and location: ecm, extracellular, intracellular